EZR
Organism: Homo sapiens
Identifier: P15311
Protein name: Ezrin

Regulation collected from pathway and interaction resources:
GRK2 (G protein-coupled receptor kinase 2) activates EZR [HPRD, PhosphoNetworks, PhosphoPoint, PhosphoSite, REACH, SIGNOR, Wang, iPTMnet, phosphoELM; PMID 10970850, 11387207, 14504278, 15531580, 15843435, 10893267, 11146558, 14993232, 15197272, 15623525, 15676024, 16144865, 16648854, 16873375, 17447891, 17553936, 18270268, 18725408, 19255442, 19386264, 19395553, 19913059, 20801872, 21765462, 21818323, 21864676, 21979959, 24379416, 24413175, 25231728, 25301939, 25375189, 25531779, 25799996, 26042733, 26405038, 27435765, 30408026, 31409639, 31936668, 33583073, 33836044, 34493594, 34540823, 21903131]
ROCK1 (Rho-associated protein kinase 1) activates EZR [ACSN, Adhesome, HINT, HPRD, HPRD-phos, PhosphoPoint, PhosphoSite, SIGNOR, Wang, iPTMnet, phosphoELM; PMID 10047517, 10970850, 12045227, 12778124, 12802084, 7579708, 8522586, 8527459, 9287351, 11387207, 19255442, 19386264, 9856983, 14504278, 15531580, 15843435]
SRC (Proto-oncogene tyrosine-protein kinase Src) activates EZR [Adhesome, Cui2007, HPRD, PhosphoSite, REACH, RLIMS-P, SIGNOR, Sparser, Wang, iPTMnet, phosphoELM; PMID 15623525, 16438931, 24385580, 14504278, 15647376, 18078820, 18701134, 21818323, 22262457, 22397367, 23009217, 24339867, 25231728, 28306714]
ROCK2 (Rho-associated protein kinase 2) activates EZR [ACSN, REACH, Sparser, Wang, iPTMnet, phosphoELM; PMID 10047517, 10970850, 12045227, 12778124, 12802084, 7579708, 8522586, 8527459, 9287351, 9456324, 21242007, 32647287]
PRKCA (Protein kinase C alpha type) activates EZR [Adhesome, BioGRID, HINT, HPRD, HPRD-phos, KEGG, PhosphoPoint, PhosphoSite, REACH, SIGNOR, Sparser, Wang, iPTMnet, phosphoELM; PMID 10970850, 11387207, 9516463, 14504278, 15531580, 15843435, 11792551, 15647376, 19060919, 21899702]
EGFR (Epidermal growth factor receptor) activates EZR [BEL-Large-Corpus, HPRD, HPRD-phos, IntAct, Li2012, PhosphoPoint, PhosphoSite, SIGNOR, Wang, iPTMnet, phosphoELM; PMID 12560083, 1382070, 24658140, 31980649, 15647376, 9230083, 10377409, 15212693]
NHERF1 (Na(+)/H(+) exchange regulatory cofactor NHE-RF1) activates EZR [BioGRID, HINT, HPRD, IntAct, KEGG-MEDICUS, Lit-BM-17, SPIKE, Wang; PMID 9314537, 11285285, 11684085, 20937695, 15020681, 23414517]
SYK (Tyrosine-protein kinase SYK) activates EZR [Adhesome, PhosphoPoint, REACH, SIGNOR, SPIKE, Sparser, Wang; PMID 12387735, 23338238, 25746045, 28306714, 23703860, 16189514]
AKT2 (RAC-beta serine/threonine-protein kinase) activates EZR [BEL-Large-Corpus, HPRD, PhosphoPoint, PhosphoSite, SIGNOR, Wang, iPTMnet, phosphoELM; PMID 10970850, 11387207, 14504278, 15531580, 15843435]
CDK5 (Cyclin-dependent kinase 5) activates EZR [ELM, HPRD, HPRD-phos, PhosphoPoint, PhosphoSite, REACH, RLIMS-P, SIGNOR, Sparser, iPTMnet, phosphoELM; PMID 12769842, 16510591, 20308985, 28702704]
ICAM1 (Intercellular adhesion molecule 1) acts on EZR [Cellinker, HPRD, InnateDB, MPPI, SPIKE, Wang; PMID 12082081, 9705328, 16546130, 16189514]
RHOA (Transforming protein RhoA) activates EZR [Adhesome, REACH, SIGNOR, Wang, iPTMnet; PMID 15659383, 20737283, 31775562, 35267019]
CD81 (CD81 antigen) activates EZR [REACH, Sparser, Wang; PMID 23338238, 24043890, 25746045]
L1CAM (Neural cell adhesion molecule L1) activates EZR [BioGRID, CA1, Cui2007, HINT, HPRD, Wang; PMID 12070130, 22846990, 15647482]
LCK (Tyrosine-protein kinase Lck) acts on EZR [HPRD, HPRD-phos, PhosphoPoint, PhosphoSite, REACH, RLIMS-P, SIGNOR, Sparser, iPTMnet, phosphoELM; PMID 12560083, 1382070, 19124745]
STK10 (Serine/threonine-protein kinase 10) activates EZR [ELM, HPRD, PhosphoSite, REACH, SIGNOR, iPTMnet, phosphoELM; PMID 19255442, 28430576, 33836044]
CAPN1 (Calpain-1 catalytic subunit) inhibits (majority of sources) or activates EZR [Adhesome, Cui2007, Wang; PMID 22805611, 9928947]
ICAM2 (Intercellular adhesion molecule 2) acts on EZR [HPRD, MPPI, REACH; PMID 9705328, 22014578]
PTK2 (Focal adhesion kinase 1) acts on EZR [Adhesome, BioGRID, HPRD, PhosphoPoint, SPIKE, Wang; PMID 11468295, 16189514]
SCYL3 (Protein-associating with the carboxyl-terminal domain of ezrin) acts on EZR [BioGRID, HINT, HPRD, IntAct, Lit-BM-17, PhosphoPoint, SPIKE; PMID 12651155, 32707033]
SLC9A1 (Sodium/hydrogen exchanger 1) activates EZR [Adhesome, Wang; PMID 10592173, 11163215]
SLK (STE20-like serine/threonine-protein kinase) acts on EZR [PhosphoSite, REACH; PMID 23209304, 28475647]
STK26 (Serine/threonine-protein kinase 26) activates EZR [HPRD, NCI-PID, PhosphoSite, REACH, RLIMS-P, SIGNOR, Wang, iPTMnet, phosphoELM; PMID 19386264, 32742458]
VCAM1 (Vascular cell adhesion protein 1) acts on EZR [CellTalkDB, Cellinker, HPRD, InnateDB, LRdb, REACH, Wang; PMID 12082081, 22014578]
LRRK2 (Leucine-rich repeat serine/threonine-protein kinase 2) activates EZR [HPRD, PhosphoSite, SIGNOR, iPTMnet, phosphoELM; PMID 17447891]
PRKACA (cAMP-dependent protein kinase catalytic subunit alpha) activates EZR [KEGG, PhosphoSite, iPTMnet; PMID 12840026]
PRKCI (Protein kinase C iota type) activates EZR [HPRD, PhosphoSite, SIGNOR, iPTMnet, phosphoELM; PMID 18270268]
PTP4A3 (Protein tyrosine phosphatase type IVA 3) inhibits EZR [DEPOD, SIGNOR; PMID 18078820]
SDC2 (Syndecan-2) activates EZR [HPRD, KEGG, Wang; PMID 10704377]
SP1 (Transcription factor Sp1) activates EZR [SPIKE; PMID 19164283]
VPS11 (Vacuolar protein sorting-associated protein 11 homolog) activates EZR [Lit-BM-17, SIGNOR; PMID 21148287]
Signalling regulators without a cited paper, each inhibits EZR: CAPN2 [Wang]; CAST [Cui2007, Wang]
Signalling regulators without a cited paper, each activates EZR: CAPNS1, PRKD1 [Wang]; PRKCQ [HPRD, PhosphoSite, Reactome, Wang, iPTMnet, phosphoELM]; RAC1 [Cui2007, Wang]
Signalling regulators without a cited paper, each acts on EZR: FER, MAP4K4 [PhosphoSite, iPTMnet]; MAP3K8 [HPRD, PhosphoSite, iPTMnet, phosphoELM]; PDGFRB [dbPTM]
AR (Androgen receptor) induces transcription of EZR [GEREDB, HTRIdb; PMID 16873375, 20610535]
SP1 (Transcription factor Sp1) induces transcription of EZR [DoRothEA-A, ExTRI, HTRI, HTRIdb, TRRUST, DoRothEA confidence A; PMID 19164283, 21628504]
FOS (Protein c-Fos) induces transcription of EZR [ExTRI, GEREDB, PAZAR, TRRUST, DoRothEA confidence A; PMID 19164283]
FOSB+JUN complex induces transcription of EZR [DoRothEA-A, ExTRI, GEREDB, HTRI, NTNU.Curated, TRRUST; PMID 19164283]
FOSB+JUNB complex induces transcription of EZR [DoRothEA-A, ExTRI, GEREDB, HTRI, NTNU.Curated, TRRUST; PMID 19164283]
FOSB+JUND complex induces transcription of EZR [DoRothEA-A, ExTRI, GEREDB, HTRI, NTNU.Curated, TRRUST; PMID 19164283]
FOSL1+JUN complex induces transcription of EZR [DoRothEA-A, ExTRI, GEREDB, HTRI, NTNU.Curated, TRRUST; PMID 19164283]
FOSL1+JUNB complex induces transcription of EZR [DoRothEA-A, ExTRI, GEREDB, HTRI, NTNU.Curated, TRRUST; PMID 19164283]
FOSL1+JUND complex induces transcription of EZR [DoRothEA-A, ExTRI, GEREDB, HTRI, NTNU.Curated, TRRUST; PMID 19164283]
FOSL2+JUN complex induces transcription of EZR [DoRothEA-A, ExTRI, GEREDB, HTRI, NTNU.Curated, TRRUST; PMID 19164283]
FOSL2+JUNB complex induces transcription of EZR [DoRothEA-A, ExTRI, GEREDB, HTRI, NTNU.Curated, TRRUST; PMID 19164283]
FOSL2+JUND complex induces transcription of EZR [DoRothEA-A, ExTRI, GEREDB, HTRI, NTNU.Curated, TRRUST; PMID 19164283]
FOS+JUN complex induces transcription of EZR [DoRothEA-A, ExTRI, GEREDB, HTRI, NTNU.Curated, TRRUST; PMID 19164283]
FOS+JUNB complex induces transcription of EZR [DoRothEA-A, ExTRI, GEREDB, HTRI, NTNU.Curated, TRRUST; PMID 19164283]
FOS+JUND complex induces transcription of EZR [DoRothEA-A, ExTRI, GEREDB, HTRI, NTNU.Curated, TRRUST; PMID 19164283]
FOXP3 (Forkhead box protein P3) regulates transcription of EZR [HTRIdb; PMID 20554955]
JUN complex induces transcription of EZR [DoRothEA-A, ExTRI, GEREDB, HTRI, NTNU.Curated, TRRUST; PMID 19164283]
JUN (Transcription factor Jun) induces transcription of EZR [DoRothEA-A, ExTRI, HTRI, HTRIdb, NTNU.Curated, TRRUST, DoRothEA confidence A; PMID 19164283]
JUNB complex induces transcription of EZR [DoRothEA-A, ExTRI, GEREDB, HTRI, NTNU.Curated, TRRUST; PMID 19164283]
JUNB+JUND complex induces transcription of EZR [DoRothEA-A, ExTRI, GEREDB, HTRI, NTNU.Curated, TRRUST; PMID 19164283]
JUND complex induces transcription of EZR [DoRothEA-A, ExTRI, GEREDB, HTRI, NTNU.Curated, TRRUST; PMID 19164283]
JUN+JUNB complex induces transcription of EZR [DoRothEA-A, ExTRI, GEREDB, HTRI, NTNU.Curated, TRRUST; PMID 19164283]
JUN+JUND complex induces transcription of EZR [DoRothEA-A, ExTRI, GEREDB, HTRI, NTNU.Curated, TRRUST; PMID 19164283]
SIX1 (Homeobox protein SIX1) induces transcription of EZR [ExTRI, SIGNOR; PMID 16488997]
hsa-miR-183 targets the mRNA of EZR [miRTarBase; PMID 18840437, 25337200]
hsa-miR-204-5p targets the mRNA of EZR [miRTarBase; PMID 21282569, 21416062]
hsa-miR-184 targets the mRNA of EZR [miRTarBase; PMID 25251993]
hsa-miR-193a-5p targets the mRNA of EZR [miRTarBase; PMID 32664538]
hsa-miR-205-3p targets the mRNA of EZR [ncRDeathDB; PMID 25597268]
hsa-miR-205-5p targets the mRNA of EZR [miRTarBase, ncRDeathDB; PMID 25597268]
hsa-miR-218 targets the mRNA of EZR [miRTarBase; PMID 32664538]
hsa-miR-28-3p targets the mRNA of EZR [miRTarBase; PMID 32664538]
hsa-miR-452 targets the mRNA of EZR [miRTarBase; PMID 32664538]
Phosphorylation at Ser66 by PRKACA [PhosphoSite]
Phosphorylation at Tyr146 by SRC [HPRD, PhosphoSite, REACH, RLIMS-P, SIGNOR, Sparser, phosphoELM; PMID 14504278, 15647376, 18078820, 22397367, 23009217, 24339867, 25231728, 28306714]; EGFR [BEL-Large-Corpus, HPRD, KEA, PhosphoSite, SIGNOR, phosphoELM; PMID 12560083, 1382070, 10377409, 15212693, 15647376]; LCK [HPRD, KEA, PhosphoSite, REACH, RLIMS-P, SIGNOR, Sparser, phosphoELM; PMID 12560083, 1382070, 19124745]; PDGFRB [dbPTM]; FER [PhosphoSite]
Phosphorylation at Thr235 by CDK5 [HPRD, KEA, REACH, RLIMS-P, SIGNOR, Sparser; PMID 12769842, 16510591, 20308985, 28702704]
Phosphorylation at Tyr354 by EGFR [BEL-Large-Corpus, HPRD, KEA, Li2012, PhosphoSite, SIGNOR, phosphoELM; PMID 1382070, 10377409, 15647376]; PDGFRB [dbPTM]; FER [PhosphoSite]
Phosphorylation at Tyr478 by SRC [KEA, PhosphoSite, REACH, RLIMS-P, SIGNOR, Sparser, phosphoELM; PMID 15623525, 18078820, 18701134, 21818323, 22262457, 22397367, 23009217, 25231728, 28306714]; FER [PhosphoSite]
Phosphorylation at Tyr565 by STK10 [REACH, SIGNOR; PMID 28430576]
Dephosphorylation at Thr567 by PTP4A3 [DEPOD, SIGNOR; PMID 18078820]
Phosphorylation at Thr567 by PRKCA [HPRD, KEA, PhosphoSite, REACH, SIGNOR, Sparser, phosphoELM; PMID 10970850, 11387207, 14504278, 15531580, 15843435, 11792551, 15647376, 19060919, 21899702]; ROCK1 [HPRD, KEA, PhosphoSite, SIGNOR, phosphoELM; PMID 10970850, 11387207, 14504278, 15531580, 15843435, 19386264, 19255442]; GRK2 [HPRD, KEA, PhosphoNetworks, PhosphoSite, REACH, SIGNOR, phosphoELM; PMID 10970850, 11387207, 14504278, 15531580, 15843435, 21903131]; AKT2 [BEL-Large-Corpus, HPRD, KEA, PhosphoSite, SIGNOR, phosphoELM; PMID 10970850, 11387207, 14504278, 15531580, 15843435]; RHOA [REACH, SIGNOR; PMID 20737283, 31775562, 35267019]; ROCK2 [KEA, REACH, Sparser; PMID 9456324, 21242007, 32647287]; STK26 [HPRD, NCI-PID, PhosphoSite, REACH, RLIMS-P, SIGNOR, phosphoELM; PMID 19386264, 32742458]; SLK [PhosphoSite, REACH; PMID 23209304, 28475647]; PRKCI [HPRD, PhosphoSite, SIGNOR, phosphoELM; PMID 18270268]; PTP4A3 [SIGNOR; PMID 18078820]; STK10 [HPRD, PhosphoSite, phosphoELM]; PRKCQ [HPRD, PhosphoSite, Reactome, phosphoELM]; LRRK2 [HPRD, PhosphoSite, phosphoELM]; MAP3K8 [HPRD, PhosphoSite, phosphoELM]; MAP4K4 [PhosphoSite]
Binding partners, no direction known: ACTC1 [HPRD, SPIKE; PMID 12271120, 16189514]; CAPN6 [DOMINO, SPIKE; PMID 11285285]; CD44 [HINT, HPRD, SPIKE; PMID 12032545, 20711218, 12370738, 16189514]; CDH1 [BioGRID, HPRD; PMID 10462524]; CFTR [HINT, HPRD; PMID 26618866, 29924966, 31324722, 10893422]; CLIC5 [HPRD, InnateDB; PMID 10793131]; DLG1 [BioGRID, HPRD; PMID 11726633]; ERBB2 [HINT, Lit-BM-17; PMID 24658140, 27029001]; EZR [BioGRID, DOMINO, HINT, HPRD, IntAct, Lit-BM-17; PMID 23185364, 9501018, 11285285, 27364155, 29568061, 35613471, 21988832]; FADD [InnateDB, Lit-BM-17; PMID 21183682, 15659383, 25241761]; FAS [Cui2007, HPRD, Wang; PMID 14676203, 17159908]; FASLG [BioGRID, HPRD; PMID 11013215]; ICAM3 [HINT, HPRD, InnateDB; PMID 11784723, 9705328]; ITGB3 [Cui2007, Wang]; LAYN [Adhesome, Wang; PMID 15913605]; MCC [HINT, SPIKE; PMID 17353931, 19555689, 17145710]; MISP [HINT, HuRI, IntAct; PMID 33961781, 32296183]; MSN [Adhesome, BioGRID, HINT, HPRD; PMID 15659383, 7579708, 8248180, 26496610, 29568061, 33961781, 35271311]; NF2 [Adhesome, HINT, HPRD, Lit-BM-17, SPIKE, Wang; PMID 10036239, 11070492, 17891137, 16189514]; NHERF2 [BioGRID, HINT, HPRD, Lit-BM-17; PMID 12080047, 9748260, 33961781, 23414517]; PALLD [Adhesome, HPRD, Lit-BM-17, Wang; PMID 1159819, 11598191]; PIK3CA [Adhesome, Wang; PMID 10377409]; PIK3R1 [HPRD, Wang; PMID 10377409]; PLCB3 [DOMINO, SPIKE; PMID 11285285]; PRKAR2A [HINT, HPRD, SPIKE, Wang; PMID 10799517, 12080047, 16189514]; RDX [Adhesome, HINT, HPRD, IntAct, Lit-BM-17; PMID 9501018, 26496610, 29568061, 33961781, 35271311, 23414517]; S100P [HPRD, SPIKE; PMID 12808036, 16189514]; SDC4 [Adhesome, Wang; PMID 10704377]; SPTAN1 [Cui2007, Wang]; TBC1D10A [HPRD, SPIKE; PMID 11285285]
Binding partners, no direction known: TSC1 [HPRD, InnateDB; PMID 10806479]

Intercellular roles and location: adhesion, cell adhesion, cell surface ligand, extracellular, intracellular, intracellular intercellular related, ligand, plasma membrane, receptor
NetPath pathways: Advanced glycation end-products (AGE/RAGE); Kit Receptor; Tumor necrosis factor (TNF) alpha